hsa-miR-205-3p
Homo sapiens, miRTarBase

Content: experimentally tested microRNA to target interactions; genes are those of the organism named

Repressed targets with strong evidence (6):
- COMMD1 (copper metabolism domain containing 1): Luciferase reporter assay, qRT-PCR, immunoblot analysis; PMID 26586569
- DDI2 (DDI proteasomal shuttling factor 2): Luciferase reporter assay, Western blotting, qRT-PCR, Immunohistochemistry (IHC), Flow cytometry (site GGUUUGAAUUUUUGUCACAUACUGAAAUG); PMID 35783157
- FGF2 (fibroblast growth factor 2): ELISA, Luciferase reporter assay, qRT-PCR, Western blot; PMID 27362808
- MAPK10 (mitogen-activated protein kinase 10): Luciferase reporter assay, Western blotting (site UUACUUUCCUCUUCUGAAAUAAAA); PMID 32046433
- NOTCH2 (notch receptor 2): Luciferase reporter assay, Western blotting, Immunohistochemistry (IHC), RNA-seq, ELISA; PMID 33536058
- VEGFA (vascular endothelial growth factor A): ELISA, Luciferase reporter assay, qRT-PCR, Western blot; PMID 27362808

Weak evidence from HITS-CLIP, PMID 19536157 (9):
- GABRA2 (gamma-aminobutyric acid type A receptor subunit alpha2)
- HELLS (helicase, lymphoid specific)
- MBTPS2 (membrane bound transcription factor peptidase, site 2)
- MLLT1 (MLLT1 super elongation complex subunit)
- PDLIM5 (PDZ and LIM domain 5)
- PUS7L (pseudouridine synthase 7 like)
- RBM41 (RNA binding motif protein 41)
- STARD8 (StAR related lipid transfer domain containing 8)
- ZPBP (zona pellucida binding protein)

Weak evidence from HITS-CLIP, PMID 21572407 (1):
- WDR17 (WD repeat domain 17)

Weak evidence from HITS-CLIP, PMID 23313552 (6):
HACD2, ZNF707, PPP1R11, EOGT, ZNF556, FZD6

Weak evidence from HITS-CLIP, PMID 23824327 (21):
ARL6IP6, ATP5F1EP2, AZI2, BCL7A, CACNG2, CEP43, CHD4, CREG2, EXOG, FAAP24, HRK, ID3, IFFO2, IGSF6, KDSR, MAP3K9, MTO1, SPOPL, SRRM4, TET1, ZDHHC24

Weak evidence from PAR-CLIP, HITS-CLIP, PMID 21572407 (1):
RAB11FIP3

Weak evidence from PAR-CLIP, PMID 20371350 (17):
ARL5B ATF7IP CDC5L CDV3 CSNK1A1 CSTF2 ETS2 GLO1 GPR141 HMGN2 NUS1 RO60 VCF1 VPS53 ZNF354B ZNF45 ZNF805

Weak evidence from PAR-CLIP, PMID 21572407 (17):
- CHEK2 (checkpoint kinase 2)
- CRK (CRK proto-oncogene, adaptor protein)
- HOXD11 (homeobox D11)
- ITM2A (integral membrane protein 2A)
- KATNAL1 (katanin catalytic subunit A1 like 1)
- KLHL15 (kelch like family member 15)
- LIN28B (lin-28 RNA binding posttranscriptional regulator B)
- LUZP2 (leucine zipper protein 2)
- MAF (MAF bZIP transcription factor)
- NPTN (neuroplastin)
- PISD (phosphatidylserine decarboxylase)
- RCAN2 (regulator of calcineurin 2)
- SAMD8 (sterile alpha motif domain containing 8)
- SH3GLB1 (SH3 domain containing GRB2 like, endophilin B1)
- STXBP2 (syntaxin binding protein 2)
- TMEM245 (transmembrane protein 245)
- VPS37A (VPS37A subunit of ESCRT-I)

Weak evidence from PAR-CLIP, PMID 22012620 (10):
- ADO (2-aminoethanethiol dioxygenase)
- ANKRD33B (ankyrin repeat domain 33B)
- ANKRD50 (ankyrin repeat domain 50)
- ETNK1 (ethanolamine kinase 1)
- GSPT1 (G1 to S phase transition 1)
- HSD17B12 (hydroxysteroid 17-beta dehydrogenase 12)
- PTBP3 (polypyrimidine tract binding protein 3)
- SLC35H1 (solute carrier family 35 member H1)
- TGIF2LX (TGFB induced factor homeobox 2 like X-linked)
- TRPV2 (transient receptor potential cation channel subfamily V member 2)

Weak evidence from PAR-CLIP, PMID 22100165 (6):
- SYT11 (synaptotagmin 11)
- ALG14 (ALG14 UDP-N-acetylglucosaminyltransferase subunit)
- SESN3 (sestrin 3)
- NUDCD1 (NudC domain containing 1)
- CNNM2 (cyclin and CBS domain divalent metal cation transport mediator 2)
- ALPK3 (alpha kinase 3)

Weak evidence from PAR-CLIP, PMID 23446348 (16):
AKAP8 AR CNIH1 DYNLT1 F2RL1 HS2ST1 NUP54 PYHIN1 RPL7 RPP14 SLC37A4 SRP72 STRIP2 TAFA1 ZFHX3 ZNF264

Weak evidence from PAR-CLIP, PMID 23592263 (24):
FLCN, CNOT6L, CNN2, ESF1, GPAM, KLHL12, NIN, CILK1, RNF11, ARPP19, SORCS2, SUMO1, BDNF-AS, MDM2, DDT, TNRC6A, SLC7A5, RIMOC1, CSTF1, MANEA, RPL36, NUFIP2, SCARB2, COX10

Weak evidence from PAR-CLIP, PMID 24398324 (3):
- CLEC2D (C-type lectin domain family 2 member D)
- KCTD2 (potassium channel tetramerization domain containing 2)
- UQCRFS1 (ubiquinol-cytochrome c reductase, Rieske iron-sulfur polypeptide 1)

Weak evidence from PAR-CLIP, PMID 26701625 (5):
IFNLR1, PPARD, S100A16, TIMP1, TRMT5

Weak evidence from PAR-CLIP, PMID 27292025 (3):
- LDLR (low density lipoprotein receptor)
- MAP7 (microtubule associated protein 7)
- TPR (translocated promoter region, nuclear basket protein)
